Regulator: NEUROG2 (neurogenin 2)
Species: Homo sapiens
Database: CollecTRI2
Regulator class: DNA-binding transcription factor
Content: signed links from curated resources and from text mining of abstracts (ExTRI2); counts in brackets are statements of an increase or a decrease

Activated targets (41):
- AKT1 (AKT serine/threonine kinase 1): ExTRI2; PMID 33527539
- ATP6V1A (ATPase H+ transporting V1 subunit A): ExTRI2; PMID 34151300
- BCL11B (BCL11 transcription factor B): ExTRI2 (2 up, 0 down); PMID 28584103
- BDNF (brain derived neurotrophic factor): ExTRI2 (3 up, 0 down); PMID 36495119, 30618628, 24685606, 26283493
- BTG2 (BTG anti-proliferation factor 2): Pavlidis2021; PMID 19191219
- CBFA2T2 (CBFA2/RUNX1 partner transcriptional co-repressor 2): ExTRI2; PMID 19646530
- DCX (doublecortin): ExTRI2 (2 up, 0 down); PMID 23047160, 18312642
- DLL1 (delta like canonical Notch ligand 1): ExTRI2, Pavlidis2021 (3 up, 0 down); PMID 17141158, 22674256, 21716644, 30894800
- DLL3 (delta like canonical Notch ligand 3): ExTRI2, Pavlidis2021 (2 up, 0 down); PMID 19389376
- ELAVL4 (ELAV like RNA binding protein 4): Pavlidis2021 (2 up, 0 down); PMID 22895702
- EOMES (eomesodermin): ExTRI2, Pavlidis2021 (5 up, 0 down); PMID 22735158, 19059340, 37995703, 26203155
- EPHA5 (EPH receptor A5): ExTRI2; PMID 15328020
- JAG2 (jagged canonical Notch ligand 2): Pavlidis2021; PMID 19191219
- MAP2 (microtubule associated protein 2): ExTRI2 (2 up, 0 down); PMID 18385323, 24685606
- MEG8 (maternally expressed 8, small nucleolar RNA host gene): Pavlidis2021; PMID 23139813
- MIR375 (microRNA 375): ExTRI2 (2 up, 0 down); PMID 37681934, 37503054
- MNX1 (motor neuron and pancreas homeobox 1): ExTRI2; PMID 21144831
- MTURN (maturin, neural progenitor differentiation regulator homolog): ExTRI2; PMID 24095902
- NEFM (neurofilament medium chain): ExTRI2; PMID 24946204
- NEUROD1 (neuronal differentiation 1): ExTRI2, Pavlidis2021 (4 up, 0 down); PMID 21931278, 22674256, 22735158, 19767311, 23047160, 28157484
- NEUROD2 (neuronal differentiation 2): ExTRI2; PMID 19767311, 18160702
- NEUROD4 (neuronal differentiation 4): ExTRI2, GEREDB (3 up, 0 down); PMID 20214951, 18160702, 26119235, 28157484
- NEUROD6 (neuronal differentiation 6): ExTRI2; PMID 18160702
- NEUROG1 (neurogenin 1): ExTRI2; PMID 31801063
- NHLH2 (nescient helix-loop-helix 2): ExTRI2; PMID 18160702
- NTRK3 (neurotrophic receptor tyrosine kinase 3): ExTRI2; PMID 33362470
- OTX2 (orthodenticle homeobox 2): ExTRI2 (3 up, 0 down); PMID 34143204
- PPP1R14A (protein phosphatase 1 regulatory inhibitor subunit 14A): ExTRI2; PMID 25189318
- PRDM1 (PR/SET domain 1): ExTRI2; PMID 30048641
- PROX1 (prospero homeobox 1): ExTRI2; PMID 22348101
- RAB2A (RAB2A, member RAS oncogene family): ExTRI2; PMID 18690213
- RBFOX3 (RNA binding fox-1 homolog 3): ExTRI2 (3 up, 0 down); PMID 26283493, 24685606, 24946204
- RND2 (Rho family GTPase 2): ExTRI2, Pavlidis2021 (6 up, 1 down); PMID 22674256, 18690213, 21435554, 23180754, 29461643
- RTL1 (retrotransposon Gag like 1): Pavlidis2021; PMID 23139813
- SCN3A (sodium voltage-gated channel alpha subunit 3): ExTRI2; PMID 37935051
- SEMA3C (semaphorin 3C): ExTRI2; PMID 15328020
- SOX4 (SRY-box transcription factor 4): ExTRI2; PMID 28157484
- TBR1 (T-box brain transcription factor 1): ExTRI2 (7 up, 1 down); PMID 28584103, 37995703, 17561834, 22348101, 18160702
- VEGFA (vascular endothelial growth factor A): ExTRI2; PMID 24685606
- ZBTB18 (zinc finger and BTB domain containing 18): ExTRI2, Pavlidis2021 (2 up, 0 down); PMID 23395638, 22119643
- ZEB1 (zinc finger E-box binding homeobox 1): ExTRI2; PMID 28500132

Repressed targets (17):
- ALDOC (aldolase, fructose-bisphosphate C): ExTRI2 (0 up, 3 down); PMID 29909450
- ASCL1 (achaete-scute family bHLH transcription factor 1): ExTRI2, GEREDB, Pavlidis2021 (1 up, 6 down); PMID 16766700, 23139813, 22735158, 19767311, 16469766, 16738237
- CCND1 (cyclin D1): NTNU Curated; PMID 22547683
- CCNE2 (cyclin E2): NTNU Curated; PMID 22547683
- DLK1 (delta like non-canonical Notch ligand 1): ExTRI2, Pavlidis2021 (0 up, 3 down); PMID 23139813
- EBF1 (EBF transcription factor 1): ExTRI2; PMID 22735158
- ETV1 (ETS variant transcription factor 1): ExTRI2, Pavlidis2021 (0 up, 2 down); PMID 22735158
- FBXO9 (F-box protein 9): ExTRI2; PMID 32029586
- HES1 (hes family bHLH transcription factor 1): ExTRI2; PMID 24946204
- ISL1 (ISL LIM homeobox 1): ExTRI2 (1 up, 2 down); PMID 36537573, 33362470
- MYC (MYC proto-oncogene, bHLH transcription factor): ExTRI2; PMID 23047160
- OLIG2 (oligodendrocyte transcription factor 2): ExTRI2 (0 up, 5 down); PMID 33187539, 23047160
- PAX6 (paired box 6): ExTRI2, GEREDB (1 up, 3 down); PMID 11502253, 17399698, 22735158
- POU5F1 (POU class 5 homeobox 1): ExTRI2; PMID 25189318
- SATB2 (SATB homeobox 2): ExTRI2; PMID 28584103
- SHH (sonic hedgehog signaling molecule): ExTRI2; PMID 23047160
- YAP1 (Yes1 associated transcriptional regulator): ExTRI2; PMID 22037235

Targets with no sign in the literature, given a positive sign by the database's default rules (9):
- BAX (BCL2 associated X, apoptosis regulator): ExTRI2; PMID 30618628
- BCL2 (BCL2 apoptosis regulator): ExTRI2; PMID 30618628
- CASP3 (caspase 3): ExTRI2; PMID 30618628
- DARS2 (aspartyl-tRNA synthetase 2, mitochondrial): ExTRI2; PMID 37563224, 36909591
- FOXG1 (forkhead box G1): ExTRI2; PMID 28584103
- GSK3B (glycogen synthase kinase 3 beta): ExTRI2; PMID 35401100
- IKZF1 (IKAROS family zinc finger 1): ExTRI2; PMID 28584103
- PCSK6 (proprotein convertase subtilisin/kexin type 6): ExTRI2; PMID 11736660
- TH (tyrosine hydroxylase): ExTRI2; PMID 27513680
